Regulon: SAM-IV regulon
Species: Mycobacterium vanbaalenii PYR-1
Database: RegPrecise 3
Biological process: Sulfur metabolism
Effector: S-adenosylmethionine
Regulator family: RF00634
Regulog: SAM-IV - Mycobacteriaceae
Regulator type: RNA regulatory element
Size: 5 genes in 2 operons
Method: comparative genomics reconstruction; positions are relative to the first gene's start codon

Regulated operons:
- metY-metX-Mvan_1552. Element: CGGTCATGAGTGCCA... at -162 (score 103.1). Genes: metY (Mvan_1554): O-acetylhomoserine sulfhydrylase (EC 2.5.1.49) / O-succinylhomoserine sulfhydrylase (EC 2.5.1.48); metX (Mvan_1553): Homoserine O-acetyltransferase (EC 2.3.1.31); Mvan_1552: Methyltransferase (EC 2.1.1.-).
- draG-Mvan_1104. Element: GCTTCACGAGATGCC... at -143 (score 62). Genes: draG (Mvan_1105): Probable ADP-ribosylglycohydrolase; Mvan_1104: Hypothetical protein.
